Relations of Homo sapiens KYNU in Comparative Toxicogenomics Database, through Pathway Commons
Gene-to-gene relations here were derived automatically, often by joining two papers through a shared chemical. They need not mean that one gene acts on the other.

KYNU has its expression controlled by NOG [PMID 27188386]; PIK3CA [PMID 20453058].
KYNU has its state changed by FLOT1 [PMID 22669515, 25895662]; FLOT2 [PMID 22669515, 25895662].
KYNU is affected by (-)-demecolcine [PMID 23649840]; 17beta-estradiol [PMID 20660070, 21185374, 26865669, 28711546]; Arsenic Trioxide [PMID 15761015]; Copper [PMID 20971185]; Delta(9)-tetrahydrocannabinol [PMID 29691375]; Gold [PMID 29705079]; N(alpha)-methyl-L-tryptophan [PMID 31054353]; Resveratrol [PMID 23557933]; S-(1,2-dichlorovinyl)-L-cysteine [PMID 35811015]; Silver [PMID 26014281]; Vincristine [PMID 23649840]; aflatoxin B1 [PMID 27153756]; all-trans-retinoic acid [PMID 16249480, 33167477]; aristolochic acid A [PMID 33212167]; atazanavir sulfate [PMID 33819548]; azathioprine [PMID 22623647]; benzo[a]pyrene [PMID 21632981]; beta-naphthoflavone [PMID 19737606]; bis(2-chloroethyl) sulfide [PMID 25102026]; bisphenol A [PMID 25181051, 28711546, 29275510, 30903817, 32145629]; cadmium atom [PMID 21172416]; chenodeoxycholic acid [PMID 33819548]; chloropicrin [PMID 26352163]; cisplatin [PMID 27392435]; clomiphene [PMID 26865669].
KYNU is affected by cobalt dichloride [PMID 19376846]; copper(II) sulfate [PMID 19549813]; crocidolite asbestos [PMID 24160326, 25351596, 25757056]; curcumin [PMID 18421014]; cyclosporin A [PMID 20106945, 25562108, 33819548, 34681664]; cytarabine [PMID 21198554]; deoxycholic acid [PMID 33819548]; dicrotophos [PMID 28302478]; diethylstilbestrol [PMID 26865669]; diquat [PMID 21172416, 36851058]; dorsomorphin [PMID 27188386]; estrone [PMID 26865669]; fulvestrant [PMID 26865669]; gamma-linolenic acid [PMID 20664735]; genistein [PMID 26865669]; glycidyl methacrylate [PMID 36641056]; glycochenodeoxycholic acid [PMID 33819548]; glycocholic acid [PMID 33819548]; glycodeoxycholic acid [PMID 33819548]; hexestrol [PMID 26865669]; hydrogen peroxide [PMID 18951874]; ivermectin [PMID 32959892]; kynurenine [PMID 32781018]; lamivudine [PMID 15784690]; lipopolysaccharide [PMID 35811015].
KYNU is affected by menadione [PMID 20044591]; mestranol [PMID 26865669]; methylmercury chloride [PMID 23179753]; nefazodone [PMID 33819548]; nickel atom [PMID 24768652, 25583101]; nickel dichloride [PMID 17312168]; nickel sulfate [PMID 22714537]; paracetamol [PMID 21420995, 25704631, 29067470, 33819548]; paraquat [PMID 34681664]; perfluorooctanoic acid [PMID 19162173, 23978341]; phenobarbital [PMID 35881160]; phenylmercury acetate [PMID 26272509, 27188386]; progesterone [PMID 20660070]; rotenone [PMID 28374803, 29955902, 36553663]; silicon dioxide [PMID 22300531, 25351596, 25895662]; sodium arsenite [PMID 22714537, 28595984, 34032870]; sulforaphane [PMID 26833863]; tamoxifen [PMID 15604281]; temozolomide [PMID 31758290]; urethane [PMID 28818685]; valproic acid [PMID 23179753, 24383497, 26272509, 27188386, 28001369, 29154799 and 1 more]; zidovudine [PMID 15784690]; zoledronic acid [PMID 24714768].